Organism: Drosophila melanogaster

Components:
TfIIA-L (Transcription initiation factor IIA subunit 1, UniProt P52654)
TfIIA-S-2 (Transcription initiation factor IIA subunit 2-2, UniProt Q9W5B9)

Evidence: biological system reconstruction evidence based on paralogy evidence used in manual assertion (ECO:0005546)
References: PMID 10908585, PMID 7958898

Complex: General transcription factor complex TFIIA, TfIIA-S-2 variant
Complex Portal accession: CPX-2251

Transcription factor complex that regulates transcription initiation from RNA polymerase II promoters. Binding to the transcription factor complex TFIID-TBP enhances assembly of the transcriptional preinitiation complex PIC and its binding to the DNA at the TATA-box by displacing transcription inhibitors. Does not appear to be required for basal transcription but it stabilizes the TBP-DNA complex and stimulates constitutive transcription and activated transcription.

Gene Ontology: nucleus (GO:0005634); transcription factor TFIIA complex (GO:0005672); positive regulation of transcription initiation from RNA polymerase II promoter (GO:0060261); RNA polymerase II preinitiation complex assembly (GO:0051123); RNA polymerase II cis-regulatory region sequence-specific DNA binding (GO:0000978)